Possible mechanism of CAPE-pNO2 inhibits TNBC growth and metastasis
CAPE-pNO2 Inhibited the Growth and Metastasis of Triple-Negative Breast Cancer via the EGFR/STAT3/Akt/E-Cadherin Signaling Pathway. Qin Huang, et al. Front Oncol. 2019;9:461. PMC6558049, F9

The possible mechanism of CAPE-pNO2 inhibits TNBC growth and metastasis. CAPE-pNO2 suppressed the expression of metastasis- and growth-associated proteins by restraining the EGFR/STAT3/Akt signal pathway, and EMT could be regulated by the signal pathway.

Text mining of the figure suggests these Homo sapiens genes: EGF, EGFR, STAT3, CDH1, VEGFA, CDH2
